# NFAM1 (NFAT activating protein with ITAM motif 1)

Organism: Homo sapiens
Source: CollecTRI2
Regulator class: other regulator or complex
Content: signed links from curated resources and from text mining of abstracts (ExTRI2); counts in brackets are statements of an increase or a decrease

Targets with no sign in the literature, given a positive sign by the database's default rules (5):
- CSF2 (colony stimulating factor 2): TFactS
- CD40LG (CD40 ligand): TFactS
- IL5 (interleukin 5): TFactS
- IL4 (interleukin 4): TFactS
- IL2 (interleukin 2): TFactS
